Organism: Listeria welshimeri serovar 6b (strain ATCC 35897 / DSM 20650 / CCUG 15529 / CIP 8149 / NCTC 11857 / SLCC 5334 / V8)

Sub-pathway: D-alanine from L-alanine
Step 1 of 1: Alanine racemase, gene alr (lwe0868), UniProt A0AH04, EC 5.1.1.1
  L-alanine = D-alanine [RHEA:20249]
  Cofactors: pyridoxal 5'-phosphate
  Function: Catalyzes the interconversion of L-alanine and D-alanine. May also act on other amino acids.
  Evidence for the pathway: by sequence model

Pathway: D-alanine biosynthesis (amino-acid biosynthesis) in Listeria welshimeri serovar 6b (strain ATCC 35897 / DSM 20650 / CCUG 15529 / CIP 8149 / NCTC 11857 / SLCC 5334 / V8).
